Caption: Metabolic pathway detailing the partial β-oxidation of 2-ethylhexanoyl-CoA to 3-oxo-2-ethylhexanoyl-CoA (adapted from Walker and Mills []; English et al. []). The mass transitions listed for each intermediate metabolite (in parenthesis) were confirmed by mass spectrometry in our study.
Paper: Overcompensation of CoA Trapping by Di(2-ethylhexyl) Phthalate (DEHP) Metabolites in Livers of Wistar Rats. David Hala, et al. Int J Mol Sci. 2021 Dec;22(24):13489. PMC8709406, F5
Pathway figure: Overcompensation of CoA Trapping by Di(2-ethylhexyl) Phthalate (DEHP) Metabolites in Livers of Wistar Rats
